A KEGG ortholog group

Functional classification:
- KEGG Orthology (KO) > Brite Hierarchies > Protein families: genetic information processing > Chromosome and associated proteins
- Chromosome and associated proteins > Eukaryotic type > Centrosome formation proteins > Spindle formation proteins

Name of this ortholog: protein FAM83D
KEGG ortholog K16805
Symbol: FAM83D, CHICA

Genes in model organisms:
- Homo sapiens (human): SACK1D
- Mus musculus (house mouse): Sack1d
- Rattus norvegicus (rat): Sack1d
- Danio rerio (zebrafish): sack1d

References:
- Santamaria A et al. The spindle protein CHICA mediates localization of the chromokinesin Kid to the mitotic spindle. Curr Biol 18:723-9 (2008) PMID:18485706
